Automatic matches of the figure's words to Homo sapiens gene names (unchecked): WDTC1, ATP8A2, P2RX1, P2RX2, P2RX3, P2RX4, P2RX5, P2RX6, P2RX7, P2RY1, P2RY2, P2RY4, P2RY6, P2RY8, P2RY10, P2RY11, P2RY12, P2RY13, P2RY14, LPAR4, LPAR6, IRF6, CTSA, CTSB, CTSC, CTSD, CTSE, CTSF, CTSG, CTSH, CTSK, CTSL, CTSO, CTSS, CTSV, CTSW, CTSZ, PARTICL, BCKDHA, IL18, IL16

Caption: Schematic diagram illustrating the specific cascade and signaling pathway in LPS-primed macrophages stimulated with MSU, silica or Alum salt crystals. LPS priming induces transcription of pro-IL-1β gene and other genes in the nucleus upon activation of the transcription factor NFκB and subsequent production of pro-IL-1β protein in the cytosol (1). Particle internalization (2), fusion to lysosome (3) and further phagolysosome destablization may lead to cathepsin leakage (4), which precedes pannexin/connexin (Panx/Conx) hemichannel and purinergic signaling dependent intracellular ATP release (5). Extracellular ATP may act through P2X7 receptor to amplify ATP release in a P2X7 receptor dependent way (6). ATP or its derived degradation products such as ADP, generated by ecto-endonucleases, act through an autocrine loop on other purinergic receptor P2X and/or P2Y receptors (7) leading to Nlrp3 receptor activation (8). This allows inflammasome complex formation and maturation of pro-IL-1β to IL-1β production (9) and IL-1β secretion (10)
Paper: ATP release and purinergic signaling: a common pathway for particle-mediated inflammasome activation. N Riteau, et al. Cell Death Dis. 2012 Oct;3(10):e403. PMC3481132, F7
Pathway figure: Schematic diagram illustrating the specific cascade and signaling pathway in LPS-primed macrophages stimulated with MSU, silica or Alum salt crystals
